Organism: Streptococcus uberis (strain ATCC BAA-854 / 0140J)

Sub-pathway: L-serine from 3-phospho-D-glycerate
Step 2 of 3: Phosphoserine aminotransferase, gene serC (SUB0445), UniProt B9DTW4, EC 2.6.1.52
  O-phospho-L-serine + 2-oxoglutarate = 3-phosphooxypyruvate + L-glutamate [RHEA:14329]
  4-(phosphooxy)-L-threonine + 2-oxoglutarate = (R)-3-hydroxy-2-oxo-4-phosphooxybutanoate + L-glutamate [RHEA:16573]
  Cofactors: pyridoxal 5'-phosphate
  Location: Cytoplasm
  Evidence for the pathway: by sequence model

Pathway: L-serine biosynthesis (amino-acid biosynthesis) in Streptococcus uberis (strain ATCC BAA-854 / 0140J).
